Dmp1 (MGI:MGI:94910)
GO-CAM causal activity model. Organism: Mus musculus.

Annotated activities:
- Dmp1 has extracellular matrix binding [PMID 18757743]
- Dmp1 acts causally upstream of or within positive regulation of cell-substrate adhesion [PMID 18757743]
- Dmp1 acts causally upstream of or within extracellular matrix organization [PMID 18757743]
- Dmp1 acts causally upstream of or within regulation of enamel mineralization [PMID 16014627]
Other statements:
- Dmp1 (located in extracellular matrix (part of dentin)) [PMID 19001636]
- Dmp1 (located in nucleus (part of dental pulp cell)) [PMID 19001636]
- Dmp1 (located in nucleus (part of odontoblast)) [PMID 19001636]